Targeting intracellular autophagic process for the treatment of post‐stroke ischemia/reperfusion injury
Targeting intracellular autophagic process for the treatment of post‐stroke ischemia/reperfusion injury. Jun Hu, et al. Animal Model Exp Med. 2025 Mar;8(3). PMC11904106, F1

Targeting PI3K‐AKT‐mTORC1 signaling pathway for the treatment of cerebral ischemic events

Automatic matches of the figure's words to Homo sapiens gene names (unchecked): EGF, PDK1, TSC1, TSC2, RHEB
